Text mining of the figure suggests these Homo sapiens genes: SLC38A9, RHEB, TTI1, MTOR, DEPTOR, GRB2, MMD, CA3, PTEN, EGFR, RAC1

Caption: A simplified diagram of cell proliferation signaling in the crowded cell. In the presence of the receptor tyrosine kinase (RTK) signal, Ras gets activated (upper left region). Ras activates Raf through the kinase domain dimerization. Active Raf dimer activates MEK, and subsequently activates ERK through cascading phosphorylation, leading to cell proliferation. Oncogenic Ras forms nanoclusters, promoting Raf dimerization (upper right region). In the MAPK pathway, KSR scaffolds MEK and ERK, substituting Raf and forming heterodimer with Raf. In the PI3K/AKT/mTOR pathway, both RTK and Ras recruit PI3K to the plasma membrane and fully activate it (lower right region). PI3K phosphorylates signaling lipid, PIP2 to PIP3, leading to cell growth. PTEN dephosphorylates PIP3 to PIP2, suppressing the growth signal. In the missing RTK signal, both CaM and KRas4B can fully activate PI3Kα in the KRAS-driven adenocarcinoma (lower left region). PDK1 and mTORC2 phosphorylate and activate AKT, and active AKT phosphorylates multiple sites in TSC (tuberous sclerosis complex) containing TSC1, TSC2, and TBC (Tre2-Bub2-Cdc16). Phosphorylated TSC impairs the GAP activity for RHEB (Ras homolog enriched in brain), increasing the population of active GTP-bound RHEB. At the lysosomal surface in the presence of cytosolic amino acids, RHEB-GTP activates mTORC1 in complex with the LYNUS (lysosome nutrient sensing) machinery. The LYNUS complex involves a heterodimer of Rag isoforms, Ragulator, SLC38A9 (sodium-coupled neutral amino acid transporter 9, an arginine-regulated transporter), and V-ATPase (vacuolar ATPase, a proton pump). IQGAP1 is a scaffolding protein in both MAPK and PI3K/AKT pathways (right region). The multi-domain protein of IQGAP1 is composed of the N-terminal CHD (calponin-homology domain), IQ repeats, WW (polyproline binding region) domain, IQ domain with four IQ motifs, GRD (Ras GTPase activating protein-related domain), and RGCT (RasGAP C-terminus). Here we propose that the entities are not physically separated as shown here, but dynamically physically linked, transiently clustered within phases, in line with high resolution imaging, such as that of the ER and actin [], and actin, spectrin, and other molecules forming a MPS (membrane-associated periodic skeleton) in neurons to which e.g. GPCRs (G protein-coupled receptors), cell adhesion molecules, RTKs, are recruited to promote ERK signaling [].
Paper: Signaling in the crowded cell. Ruth Nussinov, et al. Curr Opin Struct Biol. ;71:43-50. PMC8648894, F1
Pathway figure: Signaling in the crowded cell
